Ortholog: involucrin
KEGG ortholog K28330
Symbol: IVL

Pathways:
* Cornified envelope formation (map04382)

Genes in model organisms:
* Homo sapiens (human): IVL
* Mus musculus (house mouse): Ivl
* Rattus norvegicus (rat): Ivl

References:
* Eckert RL and Green H. Structure and evolution of the human involucrin gene. Cell 46:583-9 (1986) PMID:2873896
